Left side:
- UDP-alpha-D-glucuronate [UDP-α-D-glucuronate(3−)]: CHEBI:58052; formula C15H19N2O18P2, charge -3; SMILES O=C([O-])[C@H]1O[C@H](OP(=O)([O-])OP(=O)([O-])OC[C@H]2O[C@@H](n3ccc(=O)[nH]c3=O)[C@H](O)[C@@H]2O)[C@H](O)[C@@H](O)[C@@H]1O
- H2O [water]: CHEBI:15377; formula H2O, charge 0; SMILES O
Right side:
- 1-phospho-alpha-D-glucuronate [1-phosphonato-α-D-glucuronate(3−)]: CHEBI:57897; formula C6H8O10P, charge -3; SMILES O=C([O-])[C@H]1O[C@H](OP(=O)([O-])[O-])[C@H](O)[C@@H](O)[C@@H]1O
- UMP [uridine 5'-monophosphate(2−)]: CHEBI:57865; formula C9H11N2O9P, charge -2; SMILES O=c1ccn([C@@H]2O[C@H](COP(=O)([O-])[O-])[C@@H](O)[C@H]2O)c(=O)[nH]1
- 2 x H(+) [hydron]: CHEBI:15378; formula H, charge 1; SMILES [H+]
Reaction SMILES (left to right): O=C1C=CN([C@@H]2O[C@H](COP(=O)([O-])OP(=O)([O-])O[C@H]3O[C@H](C(=O)[O-])[C@@H](O)[C@H](O)[C@H]3O)[C@@H](O)[C@H]2O)C(=O)N1.[H]O[H]>>O=C([O-])[C@H]1O[C@H](OP(=O)([O-])[O-])[C@H](O)[C@@H](O)[C@@H]1O.O=C1C=CN([C@@H]2O[C@H](COP(=O)([O-])[O-])[C@@H](O)[C@H]2O)C(=O)N1.[H+].[H+]
Status: approved, chemically balanced.

Literature: PMID:5337593

These participants make up RHEA:29559: UDP-alpha-D-glucuronate + H2O = 1-phospho-alpha-D-glucuronate + UMP + 2 H(+)
